Ortholog: rhizosphere induced protein
KEGG ortholog K20270
Symbol: rhiC

## Pathways
  Quorum sensing (map02024)

## References
  Cubo MT et al. Molecular characterization and regulation of the rhizosphere-expressed genes rhiABCR that can influence nodulation by Rhizobium leguminosarum biovar viciae. J Bacteriol 174:4026-35 (1992) PMID:1597418
